Organisms with evidence: Zea mays, Arabidopsis thaliana, Phaseolus lunatus, Zea mays
Source: PlantCyc 17.0

Steps:
1. UDP-α-D-glucose + dihydrozeatin-9-N-glucoside => H+ + dihydrozeatin-9-N-glucoside-O-glucoside + UDP (EC 2.4.1)
   enzyme: UDP glycosyltransferase [Arabidopsis thaliana], encoded by UGT73C1 (AT2G36750); evidence: PMID 15342621. Note: The UDP glycosyltransferase (UGT) encoded by the Arabidopsis UGT73C1 catalyzes the formation of O-glucosides. The activity of enzyme was tested on a variety of cytokinins. Two interesting characteristics emerged from that study: i) in contrast to cytokinin-O-glycosyltransferases from other species [PMID 11331778, 12644686], recombinant Arabidopsis UGT73C1 catalyzes the glucosylation of both trans- and cis-zeatin (albeit with much lesser efficiency that UGT85A1); and ii) unlike UGT85A1, the activity of which was abolished by the 9-N-glucosylation of dihydrozeatin, UGT73C1 catalyzes the O-glucosylation of dihydrozeatin-9-N-glc better than other cytokinins, implying that, for this enzyme, glucosylation at one site of the cytokinin improves secondary glucosylations.
   enzyme: UDP glycosyltransferase [Arabidopsis thaliana], encoded by UGT73C5 (AT2G36800); evidence: PMID 15342621. Note: The UDP glycosyltransferase (UGT) encoded by the Arabidopsis UGT73C5 catalyzes the formation of O-glucosides. The activity of enzyme was tested on a variety of cytokinins. Two interesting characteristics emerged from that study: i) in contrast to cytokinin-O-glycosyltransferases from other species [PMID 11331778, 12644686], recombinant Arabidopsis UGT73C5 catalyzes the glucosylation of both trans- and cis-zeatin (albeit with much lesser efficiency that UGT85A1); ii) the N-glucosylation of dihydrozeatin abolished activity of UGT73C5, implying that glucosylation at one site of the cytokinin strongly influences secondary glucosylations; and iii) UGT73C5 catalyzes the O-glucosylation of dihydrozeatin better than other cytokinins and more efficiently than other Arabidopsis O-glucosyltransferases.
   enzyme: UDP glycosyltransferase [Arabidopsis thaliana], encoded by UGT85A1 (AT1G22400); evidence: PMID 15342621. Note: The UDP glycosyltransferase (UGT) encoded by the Arabidopsis UGT85A1 catalyzes the formation of O-glucosides. The activity of enzyme was tested on a variety of cytokinins. Two interesting characteristics emerged from that study: i) in contrast to cytokinin-O-glycosyltransferases from other species [PMID 11331778, 12644686], recombinant Arabidopsis UGT85A1 catalyzes the glucosylation of both trans- and cis-zeatin; and ii) the N-glucosylation of dihydrozeatin abolished activity of UGT85A1, implying that glucosylation at one site of the cytokinin strongly influences secondary glucosylations.
2. UDP-α-D-glucose + cis-zeatin => cis-zeatin-O-glucoside + H+ + UDP (EC 2.4.1.215)
   enzyme: Glyma.19G187600 [Glycine max], encoded by Glyma.19G187600
   enzyme: cis-zeatin-O-glucosyltransferase [Zea mays], encoded by cisZOG2 (CISZOG2); evidence: PMID 12644686. Note: The UDP glucosyltransferase (UGT) encoded by the Zea mays cisZOG2 gene catalyzes the substrate-specific O-glucosylation of cis-zeatin. Additionally, UDP-glucose appears to be the preferred sugar donor. Indeed, cisZOG2 fails to glycosylate cis-zeatin when UDP-xylose is used in place of UDP-glucose.
   enzyme: cis-zeatin O-beta-D-glucosyltransferase [Lotus japonicus], encoded by Lj5g0003262, LjContig00081g0023066, Lj1g0019313, Lj6g0025451, Lj1g0015449, Lj5g0022632, Lj3g0008243, Lj5g0017041, Lj5g0020897, Lj1g0026479, Lj5g0016867, Lj1g0021530, Lj1g0005780
   enzyme: Glyma.03G187000 [Glycine max], encoded by Glyma.03G187000
   enzyme: Glyma.19G187200 [Glycine max], encoded by Glyma.19G187200
   enzyme: Glyma.14G002500 [Glycine max], encoded by Glyma.14G002500
   enzyme: Glyma.03G186900 [Glycine max], encoded by Glyma.03G186900
   enzyme: cis-zeatin O-beta-D-glucosyltransferase [Arabidopsis thaliana], encoded by UGT73C1 (AT2G36750); evidence: PMID 15342621. Note: The UDP glycosyltransferase (UGT) encoded by the Arabidopsis UGT73C1 catalyzes the formation of O-glucosides. The activity of enzyme was tested on a variety of cytokinins. Two interesting characteristics emerged from that study: i) in contrast to cytokinin-O-glycosyltransferases from other species [PMID 11331778, 12644686], recombinant Arabidopsis UGT73C1 catalyzes the glucosylation of both trans- and cis-zeatin (albeit with much lesser efficiency that UGT85A1); and ii) unlike UGT85A1, the activity of which was abolished by the 9-N-glucosylation of dihydrozeatin, UGT73C1 catalyzes the O-glucosylation of dihydrozeatin-9-N-glc better than other cytokinins, implying that, for this enzyme, glucosylation at one site of the cytokinin improves secondary glucosylations.
   enzyme: Glyma.03G187700 [Glycine max], encoded by Glyma.03G187700
   enzyme: Glyma.10G062600 [Glycine max], encoded by Glyma.10G062600
   enzyme: Glyma.19G187000 [Glycine max], encoded by Glyma.19G187000
   enzyme: Glyma.19G187700 [Glycine max], encoded by Glyma.19G187700
   enzyme: Glyma.19G187100 [Glycine max], encoded by Glyma.19G187100
   enzyme: Glyma.03G187500 [Glycine max], encoded by Glyma.03G187500
   enzyme: Glyma.10G062300 [Glycine max], encoded by Glyma.10G062300
   enzyme: cis-zeatin O-beta-D-glucosyltransferase [Arabidopsis thaliana], encoded by UGT73C5 (AT2G36800); evidence: PMID 15342621. Note: The UDP glycosyltransferase (UGT) encoded by the Arabidopsis UGT73C5 catalyzes the formation of O-glucosides. The activity of enzyme was tested on a variety of cytokinins. Two interesting characteristics emerged from that study: i) in contrast to cytokinin-O-glycosyltransferases from other species [PMID 11331778, 12644686], recombinant Arabidopsis UGT73C5 catalyzes the glucosylation of both trans- and cis-zeatin (albeit with much lesser efficiency that UGT85A1); ii) the N-glucosylation of dihydrozeatin abolished activity of UGT73C5, implying that glucosylation at one site of the cytokinin strongly influences secondary glucosylations; and iii) UGT73C5 catalyzes the O-glucosylation of dihydrozeatin better than other cytokinins and more efficiently than other Arabidopsis O-glucosyltransferases.
   enzyme: Glyma.03G187200 [Glycine max], encoded by Glyma.03G187200
   enzyme: Glyma.19G187500 [Glycine max], encoded by Glyma.19G187500
   enzyme: cis-zeatin-O-glucosyltransferase [Zea mays], encoded by cisZOG1 (CISZOG1); inhibited by cis-zeatin, N6-dimethylallyladenine, kinetin, benzyladenine, trans-zeatin, thidiazuron; evidence: PMID 11331778, 12644686, 15728338. Note: The UDP glucosyltransferase (UGT) encoded by the Zea mays cisZOG1 gene catalyzes the substrate-specific O-glucosylation of cis-zeatin. cisZOG1 was tested using a selection of cytokinins: trans-zeatin, cis-zeatin, dihydrozeatin, and their respective nucleotides. Additionally, several potential sugar donors were tested: UDP-glucose, UDP-xylose, UDP-glucuronic acid, UDP-galactose, ADP-glucose, and UDP-mannose. Enzymatic products were formed only in the presence of cis-zeatin and UDP-glucose. A recent study showed that o-topolin (a derivative of the cytokinin benzyladenine which is a minor component of total plant cytokinins ), is a better substrate than cis-zeatin although it displays a lower affinity for the enzyme (Km of 177 μM). Amongst the many potential substrates studied, the following did not reach any product: cinnamic acid, β-indoleacetic acid, abscisic acid, kaempferol and quercetin.
   enzyme: cis-zeatin O-beta-D-glucosyltransferase [Arabidopsis thaliana], encoded by UGT76C1 (AT5G05870); evidence: PMID 15342621
   enzyme: Glyma.15G032000 [Glycine max], encoded by Glyma.15G032000
   enzyme: Glyma.19G187400 [Glycine max], encoded by Glyma.19G187400
   enzyme: Glyma.03G187400 [Glycine max], encoded by Glyma.03G187400
   enzyme: Glyma.10G062200 [Glycine max], encoded by Glyma.10G062200
   enzyme: cis-zeatin O-beta-D-glucosyltransferase [Arabidopsis thaliana], encoded by UGT85A1 (AT1G22400); evidence: PMID 15342621. Note: The UDP glycosyltransferase (UGT) encoded by the Arabidopsis UGT85A1 catalyzes the formation of O-glucosides. The activity of enzyme was tested on a variety of cytokinins. Two interesting characteristics emerged from that study: i) in contrast to cytokinin-O-glycosyltransferases from other species [PMID 11331778, 12644686], recombinant Arabidopsis UGT85A1 catalyzes the glucosylation of both trans- and cis-zeatin; and ii) the N-glucosylation of dihydrozeatin abolished activity of UGT85A1, implying that glucosylation at one site of the cytokinin strongly influences secondary glucosylations.
   enzyme: Glyma.18G274400 [Glycine max], encoded by Glyma.18G274400
   enzyme: Glyma.19G029500 [Glycine max], encoded by Glyma.19G029500
3. UDP-α-D-glucose + dihydrozeatin => H+ + dihydrozeatin-O-glucoside + UDP (EC 2.4.1)
   enzyme: zeatin-O-glucosyltransferase [Phaseolus lunatus], encoded by ZOG1 (PLZOG1); evidence: PMID 9874810, 15342621, 15728338. Note: The UDP glucosyltransferase (UGT) encoded by the Phaseolus lunatus ZOG1 gene catalyzes the formation of cytokinins O-glucosides. The gene was cloned using an monoclonal antibody raised against the native P.vulgaris zeatin O-xylosyltransferase which was shown to recognize both the xylosyltransferase it was raised against and the native zeatin-O-glucosyltransferase from P.lunatus. The activity of enzyme was tested on a variety of cytokinins of which trans-zeatin appeared to be the most efficiently processed to its O-glucoside form. Additionally, m-topolin proved to be a relatively good substrate for this enzyme (Km 144 μM). Dihydrozeatin was also converted albeit poorly. Amongst the many potential substrates studied, the following did not reach any product: cinnamic acid, β-indoleacetic acid, abscisic acid, kaempferol and quercetin. It is interesting to note that the UDP glucosyltransferase ZOG1 can also use UDP-xylose as the sugar donor to form O-xylosylzeatin.
   enzyme: UDP glycosyltransferase [Arabidopsis thaliana], encoded by UGT73C1 (AT2G36750); evidence: PMID 15342621. Note: The UDP glycosyltransferase (UGT) encoded by the Arabidopsis UGT73C1 catalyzes the formation of O-glucosides. The activity of enzyme was tested on a variety of cytokinins. Two interesting characteristics emerged from that study: i) in contrast to cytokinin-O-glycosyltransferases from other species [PMID 11331778, 12644686], recombinant Arabidopsis UGT73C1 catalyzes the glucosylation of both trans- and cis-zeatin (albeit with much lesser efficiency that UGT85A1); and ii) unlike UGT85A1, the activity of which was abolished by the 9-N-glucosylation of dihydrozeatin, UGT73C1 catalyzes the O-glucosylation of dihydrozeatin-9-N-glc better than other cytokinins, implying that, for this enzyme, glucosylation at one site of the cytokinin improves secondary glucosylations.
   enzyme: UDP glycosyltransferase [Arabidopsis thaliana], encoded by UGT73C5 (AT2G36800); evidence: PMID 15342621. Note: The UDP glycosyltransferase (UGT) encoded by the Arabidopsis UGT73C5 catalyzes the formation of O-glucosides. The activity of enzyme was tested on a variety of cytokinins. Two interesting characteristics emerged from that study: i) in contrast to cytokinin-O-glycosyltransferases from other species [PMID 11331778, 12644686], recombinant Arabidopsis UGT73C5 catalyzes the glucosylation of both trans- and cis-zeatin (albeit with much lesser efficiency that UGT85A1); ii) the N-glucosylation of dihydrozeatin abolished activity of UGT73C5, implying that glucosylation at one site of the cytokinin strongly influences secondary glucosylations; and iii) UGT73C5 catalyzes the O-glucosylation of dihydrozeatin better than other cytokinins and more efficiently than other Arabidopsis O-glucosyltransferases.
   enzyme: UDP glycosyltransferase [Arabidopsis thaliana], encoded by UGT85A1 (AT1G22400); evidence: PMID 15342621. Note: The UDP glycosyltransferase (UGT) encoded by the Arabidopsis UGT85A1 catalyzes the formation of O-glucosides. The activity of enzyme was tested on a variety of cytokinins. Two interesting characteristics emerged from that study: i) in contrast to cytokinin-O-glycosyltransferases from other species [PMID 11331778, 12644686], recombinant Arabidopsis UGT85A1 catalyzes the glucosylation of both trans- and cis-zeatin; and ii) the N-glucosylation of dihydrozeatin abolished activity of UGT85A1, implying that glucosylation at one site of the cytokinin strongly influences secondary glucosylations.
4. UDP-α-D-glucose + trans-zeatin => H+ + trans-zeatin-O-glucoside + UDP (EC 2.4.1.203)
   enzyme: Glyma.19G187600 [Glycine max], encoded by Glyma.19G187600
   enzyme: trans-zeatin O-beta-D-glucosyltransferase [Lotus japonicus], encoded by Lj1g0014612, Lj5g0003262, LjContig00081g0023066, Lj1g0019313, LjContig00272g0024265, Lj6g0025451, Lj1g0015449, Lj1g0018041, Lj5g0022632, LjContig00272g0002292, Lj1g0001393, Lj5g0017041, Lj4g0003906, Lj5g0020897, Lj1g0013703, Lj1g0026479, LjContig00503g0018580, Lj5g0016867, Lj1g0021530, Lj1g0015209, Lj1g0007448, Lj1g0005780, Lj1g0015168
   enzyme: Glyma.03G187000 [Glycine max], encoded by Glyma.03G187000
   enzyme: zeatin-O-glucosyltransferase [Phaseolus lunatus], encoded by ZOG1 (PLZOG1); evidence: PMID 9874810, 15342621, 15728338. Note: The UDP glucosyltransferase (UGT) encoded by the Phaseolus lunatus ZOG1 gene catalyzes the formation of cytokinins O-glucosides. The gene was cloned using an monoclonal antibody raised against the native P.vulgaris zeatin O-xylosyltransferase which was shown to recognize both the xylosyltransferase it was raised against and the native zeatin-O-glucosyltransferase from P.lunatus. The activity of enzyme was tested on a variety of cytokinins of which trans-zeatin appeared to be the most efficiently processed to its O-glucoside form. Additionally, m-topolin proved to be a relatively good substrate for this enzyme (Km 144 μM). Dihydrozeatin was also converted albeit poorly. Amongst the many potential substrates studied, the following did not reach any product: cinnamic acid, β-indoleacetic acid, abscisic acid, kaempferol and quercetin. It is interesting to note that the UDP glucosyltransferase ZOG1 can also use UDP-xylose as the sugar donor to form O-xylosylzeatin.
   enzyme: Glyma.19G187200 [Glycine max], encoded by Glyma.19G187200
   enzyme: Glyma.14G002500 [Glycine max], encoded by Glyma.14G002500
   enzyme: Glyma.03G186900 [Glycine max], encoded by Glyma.03G186900
   enzyme: UDP glycosyltransferase [Arabidopsis thaliana], encoded by UGT73C1 (AT2G36750); evidence: PMID 15342621. Note: The UDP glycosyltransferase (UGT) encoded by the Arabidopsis UGT73C1 catalyzes the formation of O-glucosides. The activity of enzyme was tested on a variety of cytokinins. Two interesting characteristics emerged from that study: i) in contrast to cytokinin-O-glycosyltransferases from other species [PMID 11331778, 12644686], recombinant Arabidopsis UGT73C1 catalyzes the glucosylation of both trans- and cis-zeatin (albeit with much lesser efficiency that UGT85A1); and ii) unlike UGT85A1, the activity of which was abolished by the 9-N-glucosylation of dihydrozeatin, UGT73C1 catalyzes the O-glucosylation of dihydrozeatin-9-N-glc better than other cytokinins, implying that, for this enzyme, glucosylation at one site of the cytokinin improves secondary glucosylations.
   enzyme: Glyma.03G187700 [Glycine max], encoded by Glyma.03G187700
   enzyme: Glyma.10G062600 [Glycine max], encoded by Glyma.10G062600
   enzyme: Glyma.19G187000 [Glycine max], encoded by Glyma.19G187000
   enzyme: Glyma.03G134500 [Glycine max], encoded by Glyma.03G134500
   enzyme: Glyma.19G136700 [Glycine max], encoded by Glyma.19G136700
   enzyme: Glyma.19G187700 [Glycine max], encoded by Glyma.19G187700
   enzyme: Glyma.19G187100 [Glycine max], encoded by Glyma.19G187100
   enzyme: Glyma.03G187500 [Glycine max], encoded by Glyma.03G187500
   enzyme: Glyma.10G062300 [Glycine max], encoded by Glyma.10G062300
   enzyme: UDP glycosyltransferase [Arabidopsis thaliana], encoded by UGT73C5 (AT2G36800); evidence: PMID 15342621. Note: The UDP glycosyltransferase (UGT) encoded by the Arabidopsis UGT73C5 catalyzes the formation of O-glucosides. The activity of enzyme was tested on a variety of cytokinins. Two interesting characteristics emerged from that study: i) in contrast to cytokinin-O-glycosyltransferases from other species [PMID 11331778, 12644686], recombinant Arabidopsis UGT73C5 catalyzes the glucosylation of both trans- and cis-zeatin (albeit with much lesser efficiency that UGT85A1); ii) the N-glucosylation of dihydrozeatin abolished activity of UGT73C5, implying that glucosylation at one site of the cytokinin strongly influences secondary glucosylations; and iii) UGT73C5 catalyzes the O-glucosylation of dihydrozeatin better than other cytokinins and more efficiently than other Arabidopsis O-glucosyltransferases.
   enzyme: Glyma.03G187200 [Glycine max], encoded by Glyma.03G187200
   enzyme: Glyma.19G187500 [Glycine max], encoded by Glyma.19G187500
   enzyme: trans-zeatin O-beta-D-glucosyltransferase [Arabidopsis thaliana], encoded by UGT76C1 (AT5G05870); evidence: PMID 15342621
   enzyme: Glyma.02G184200 [Glycine max], encoded by Glyma.02G184200
   enzyme: Glyma.10G107900 [Glycine max], encoded by Glyma.10G107900
   enzyme: Glyma.19G187400 [Glycine max], encoded by Glyma.19G187400
   enzyme: Glyma.03G187400 [Glycine max], encoded by Glyma.03G187400
   enzyme: Glyma.02G186000 [Glycine max], encoded by Glyma.02G186000
   enzyme: Glyma.10G062200 [Glycine max], encoded by Glyma.10G062200
   enzyme: trans-zeatin-O-β-D-glycosyltransferase [Arabidopsis thaliana], encoded by UGT85A1 (AT1G22400); evidence: PMID 15342621. Note: The UDP glycosyltransferase (UGT) encoded by the Arabidopsis UGT85A1 catalyzes the formation of O-glucosides. The activity of enzyme was tested on a variety of cytokinins. Two interesting characteristics emerged from that study: i) in contrast to cytokinin-O-glycosyltransferases from other species [PMID 11331778, 12644686], recombinant Arabidopsis UGT85A1 catalyzes the glucosylation of both trans- and cis-zeatin; and ii) the N-glucosylation of dihydrozeatin abolished activity of UGT85A1, implying that glucosylation at one site of the cytokinin strongly influences secondary glucosylations.
   enzyme: Glyma.18G274400 [Glycine max], encoded by Glyma.18G274400
   enzyme: Glyma.19G029500 [Glycine max], encoded by Glyma.19G029500
   enzyme: Glyma.10G108400 [Glycine max], encoded by Glyma.10G108400

Genes (57): UGT73C1, UGT73C5, UGT85A1, Glyma.19G187600, cisZOG2, Lj5g0003262, LjContig00081g0023066, Glyma.03G187000, Lj1g0019313, Glyma.19G187200, Lj6g0025451, Glyma.14G002500, Glyma.03G186900, Lj1g0015449, Lj5g0022632, Lj3g0008243, Glyma.03G187700, Glyma.10G062600, Glyma.19G187000, Glyma.19G187700, Glyma.19G187100, Lj5g0017041, Glyma.03G187500, Glyma.10G062300, Glyma.03G187200, Lj5g0020897, Lj1g0026479, Glyma.19G187500, cisZOG1, UGT76C1, Lj5g0016867, Lj1g0021530, Glyma.15G032000, Glyma.19G187400, Glyma.03G187400, Glyma.10G062200, Glyma.18G274400, Glyma.19G029500, Lj1g0005780, ZOG1, Lj1g0014612, LjContig00272g0024265, Lj1g0018041, LjContig00272g0002292, Lj1g0001393, Glyma.03G134500, Glyma.19G136700, Lj4g0003906, Lj1g0013703, LjContig00503g0018580, Glyma.02G184200, Glyma.10G107900, Lj1g0015209, Glyma.02G186000, Lj1g0007448, Glyma.10G108400, Lj1g0015168

This is the pathway cytokinin-O-glucosides biosynthesis

Identifier: PWY-2902
Pathway class: Glycosylation; Cytokinin Biosynthesis; Metabolic Clusters
Linked pathways: trans-zeatin -> trans-zeatin biosynthesis
Expected taxonomic range: Embryophyta
References: PMID 18550598, 15342621, 20590995, 11331778, 9874810, 8235622, 12721786

Summary:
Glucosylation of cytokinins is a well recognized modification that is thought to play an important role in hormonal homeostasis. Several types of cytokinins conjugation exist which render cytokinins inactive: O-xylosylation, O-glucosylation, and N-glucosylation. Zeatin-O-glucoside occurs in all plants examined and is thought to be important in transport, storage, and protection against zeatin oxidases [PMID 4214594]. These suggested role are supported by the findings that O-glucosylation is reversible (these conjugates can be converted back into active cytokinins by β-glucosidases [PMID 8235622]), and the O-glucosides are resistant to cleavage of the N6-side chain by cytokinin oxidases [PMID 12721786]. To date a number of genes encoding UDP-O-glucosyltransferases have been characterized in several plants. The genetic manipulation leading to controlled expression of those enzymes should allow a more precise assessment of the function of O-glucosylated cytokinins in regulating growth and development [PMID 9874810].
